# RAVE complex, DMXL2 variant
Organism: Homo sapiens
Complex Portal accession: CPX-10303
Also called: Rabconnectin-3 complex

Regulates the acidification of organelles such as lysosomes and endosomes by catalyzing the assembly of the proton-pumping V-ATPase complex (CPX-2470/CPX-6904/CPX-6905/CPX-6912).

Gene Ontology: RAVE complex (GO:0043291); vacuolar acidification (GO:0007035)

Components:
- DMXL2 (DmX-like protein 2, UniProt Q8TDJ6)
- ROGDI (Protein rogdi homolog, UniProt Q9GZN7)
- WDR7 (WD repeat-containing protein 7, UniProt Q9Y4E6)

Disease: Kohlschutter-Tonz syndrome: An autosomal recessive disorder characterized by severe global developmental delay, early-onset intractable seizures, spasticity, and amelogenesis imperfecta affecting both primary and secondary teeth and causing yellow or brown discoloration of the teeth. Although the phenotype is consistent, there is variability. Intellectual disability is related to the severity of seizures, and the disorder can thus be considered an epileptic encephalopathy. Some infants show normal development until seizure onset, whereas others are delayed from birth. The most severely affected individuals have profound intellectual disability, never acquire speech, and become bedridden early in life. [MIM:226750]
hu.MAP: huMAP3_03469.1, huMAP3_05952.1
Evidence: biological system reconstruction evidence based on inference from background scientific knowledge used in manual assertion (ECO:0005547)
References: PMID 34249946, PMID 35271311